Possible Homo sapiens genes, matched automatically to the figure's text: CTNNB1, APC, MTOR, S100A4, LASP1, LRP5

Caption: This schema illustrates the regulation and expression of S100A4 in cells. Extra-S100A4 can be produced by fibroblasts, immune cells, and tumor cells. The stimulation of TGF-β results in an increase of LASP1 and S100A4 by activating Smad pathway, and the TGF-β-induced ERK and PI3K signaling leading to slug and snail synergistic regulation of β-catenin/TCF/lymphoid enhancer-binding factor (LEF) is involved in the expression of S100A4. Besides, the interaction of Wnt with the frizzled receptor and the co-receptors low-density lipoprotein receptor-related proteins (LRP) 5/6 could inactivate the β-catenin destruction complex leading to the cytoplasmic accumulation of β-catenin followed by its translocation into the nucleus, where it activates the transcription of target S100A4 gene under the control of a TCF binding motif along with LEF. Moreover, the exposure to hypoxia increases the hypomethylation of the first intron (HRE) of S100A4 gene and enhances the binding of HIF-1α to HRE in tumor cells, thereby promoting the S100A4 transcription levels.
Paper: S100A4 in cancer progression and metastasis: A systematic review. Fei Fei, et al. Oncotarget. 2017 Sep 22;8(42):73219-73239. PMC5641208, Figure 1
Pathway figure: S100A4 in cancer progression and metastasis: A systematic review
